Target: semaphorin 4D (CD100)
Class: protein
Family: CD molecules
Genes: human SEMA4D; mouse Sema4d; rat Sema4d

Ligands:
1. pepinemab (antibody, binding, selective; pKd 9.4; human; PMID 26431358)